# Peach kernel (JP18)
KEGG drug D06769
Also called: Powdered peach kernel (JP18); Peach kernel (TN)

Properties:
- Source: Prunus persica
- Component: Amygdalin, 24-Methylenecycloartanol, delta7-Avenasterol, Prunasin, alpha1-Sitosterol, beta-Sitosterol, Campesterol, Emulsin, Fatty acid, Sterol derivative, Oleic acid, Hexadecanoic acid, Octadecanoic acid

Efficacy:
- Antibacterial, Anti-inflammatory

Classification:
- Therapeutic category of drugs in Japan > 5  Crude drugs and Chinese medicine formulations > 51  Crude drugs > 510  Crude drugs > 5100  Crude drugs
- Risk category of Japanese OTC drugs > Second-class OTC drugs > Crude drugs > Peach kernel
- Risk category of Japanese OTC drugs > Third-class OTC drugs > Crude drugs > Peach kernel
- Traditional Chinese Medicine in Japan > Crude drugs > Drugs for blood > Drugs for removing blood stasis
- Crude drugs > Dicot plants: rosids > Rosaceae (rose family)
- Drugs listed in the Japanese Pharmacopoeia > Crude drugs

Comment:
- Rosaceae (rose family) Peach kernel
- Major component: Amygdalin
- Therapeutic category: 5100
- Product: D06769<JP>

Cross-references:
- PubChem: 47208420
- » Japanese version   » Back
